Uqcrq (MGI:MGI:107807)
GO-CAM causal activity model. Organism: Mus musculus.

Other statements:
- Uqcrq (located in mitochondrial inner membrane) [high throughput direct assay: PMID 12865426]
- Uqcrq (located in mitochondrion (part of brain)) [high throughput direct assay: PMID 14651853]
- Uqcrq (located in mitochondrion (part of heart)) [high throughput direct assay: PMID 14651853]
- Uqcrq (located in mitochondrion (part of liver)) [high throughput direct assay: PMID 14651853]
- Uqcrq (located in mitochondrion (part of metanephros)) [high throughput direct assay: PMID 14651853]
- Uqcrq (located in mitochondrion) [high throughput direct assay: PMID 18614015]